Possible Homo sapiens genes, matched automatically to the figure's text: BMPR2, SMAD5, SMAD1, ABCA1, ABCG1, BMP4
Possible Mus musculus genes, matched automatically to the figure's text: Bmpr2, Smad5, Smad1, Abca1, Abcg1, Bmp4

Caption: A schematic model presenting the pathway of BMP4 to affect foam cell formation.
Paper: BMP4 Enhances Foam Cell Formation by BMPR-2/Smad1/5/8 Signaling. Jun Feng, et al. Int J Mol Sci. 2014 Apr;15(4):5536-5552. PMC4013580, F6
Pathway figure: A schematic model presenting the pathway of BMP4 to affect foam cell formation
